Enzyme: CAMKK1 (calcium/calmodulin dependent protein kinase kinase 1)
Species: Homo sapiens
Database: iPTMnet

Substrates (phosphorylation sites) (6):
- CAMK1 (calcium/calmodulin dependent protein kinase I): T177 (neXtProt); PMID 15173201, 17287469, 7641687
- CAMK4 (calcium/calmodulin dependent protein kinase IV): T200 (HPRD); T200 (neXtProt); T200 (SIGNOR); PMID 7615569, 8621423, 10833263, 9163534, 15143065, 15769749
- BRSK1 (BR serine/threonine kinase 1): T189 (neXtProt); PMID 18324781, 19958286
- AKT1 (AKT serine/threonine kinase 1): T308 (HPRD); T308 (neXtProt); PMID 10833263, 9859994
- CAMK1D (calcium/calmodulin dependent protein kinase ID): T180 (HPRD); T180 (neXtProt); PMID 12935886, 18669648
- PRKAA1 (protein kinase AMP-activated catalytic subunit alpha 1): T183 (neXtProt); T183 (SIGNOR); PMID 23583109, 21918180
